2-pyrrolecarboxylic acid
Danio rerio, Comparative Toxicogenomics Database, MeSH C002986

Effects on cell and tissue processes:
- [[Cadmium co-treated with [Polyvinyl Chloride results in increased abundance of Microplastics]] affects metabolic process] which results in decreased abundance of 2-pyrrolecarboxylic acid, in Intestines (PMID 39288879)
- [[Polypropylenes results in increased abundance of Microplastics] which affects metabolic process] which results in decreased abundance of 2-pyrrolecarboxylic acid, in Intestines (PMID 39288879)
